# PyrR regulon

Organism: Lactobacillus delbrueckii subsp. bulgaricus ATCC BAA-365
Source: RegPrecise 3
Regulator type: RNA regulatory element
Size: 8 genes in 4 operons
Method: comparative genomics reconstruction; positions are relative to the first gene's start codon

Regulated operons:
- pyrP. Element: GAACCTTTAAATTCA... at -79 (score 41). Genes: pyrP (LBUL_0487): Xanthine/uracil permease.
- pyrF-pyrE. Element: TGAGCTTTAATTGGT... at -140 (score 19.2). Genes: pyrF (LBUL_1422): Orotidine 5'-phosphate decarboxylase (EC 4.1.1.23); pyrE (LBUL_1423): Orotate phosphoribosyltransferase (EC 2.4.2.10).
- pyrR. Element: AATGTCCTTTAAAAT... at -116 (score 50). Genes: pyrR (LBUL_1954): Uracil phosphoribosyltransferase (EC 2.4.2.9) / Pyrimidine operon regulatory protein PyrR.
- pyrB-pyrC-carA-carB. Element: ATCAACCATTTAATT... at -125 (score 46.8). Genes: pyrB (LBUL_1953): Aspartate carbamoyltransferase (EC 2.1.3.2); pyrC (LBUL_1952): Dihydroorotase (EC 3.5.2.3); carA (LBUL_1951): Carbamoyl-phosphate synthase small chain (EC 6.3.5.5); carB (LBUL_1950): Carbamoyl-phosphate synthase large chain (EC 6.3.5.5).

Biological process: Pyrimidine metabolism
Effector: PyrR
Regulator family: RF00515
Regulog: PyrR - Lactobacillaceae
